Ortholog: beta-alanyl-bioamine nonribosomal peptide synthetase
KEGG ortholog K28052
Symbol: E, EBONY
EC: 6.3.2.-

Functional classification:
KEGG Orthology (KO) > Not Included in Pathway or Brite > Unclassified: metabolism > Enzymes with EC numbers

Genes in model organisms:
Drosophila melanogaster (fruit fly): e

Cross-references:
GO: 0003833

References:
Izore T et al. Drosophila melanogaster nonribosomal peptide synthetase Ebony encodes an atypical condensation domain. Proc Natl Acad Sci U S A 116:2913-2918 (2019) PMID:30705105
Borycz J et al. tan and ebony genes regulate a novel pathway for transmitter metabolism at fly photoreceptor terminals. J Neurosci 22:10549-57 (2002) PMID:12486147
